Curated chemical-gene interactions, Comparative Toxicogenomics Database
Organism: Cavia porcellus

Effects on cell and tissue processes:
- the compound results in increased positive regulation of delayed rectifier potassium channel activity, in Heart Ventricles, Myocytes, Cardiac (PMID 16985185)

Compound: ginsenoside Rg1 (MeSH C035054)
